MNXR205293: reaction in the MetaNetX namespace

Reaction: (2Z,6E,10E)-geranylgeranyl diphosphate + diphosphate = dimethylallyl diphosphate + (2E,6E)-farnesyl diphosphate
Mass and charge balanced.
Compounds:
- (2Z,6E,10E)-geranylgeranyl diphosphate (MNXM1102546; chebi:62639), C20H33O7P2, charge -3, SMILES CC(C)=CCC/C(C)=C/CC/C(C)=C/CC/C(C)=C\COP(=O)([O-])OP(=O)([O-])[O-]
- diphosphate (MNXM11; chebi:33019), HO7P2, charge -3, SMILES [H]OP(=O)([O-])OP(=O)([O-])[O-]
- dimethylallyl diphosphate (MNXM132; chebi:57623), C5H9O7P2, charge -3, SMILES CC(C)=CCOP(=O)([O-])OP(=O)([O-])[O-]
- (2E,6E)-farnesyl diphosphate (MNXM1363833; chebi:175763), C15H25O7P2, charge -3, SMILES CC(C)=CCC/C(C)=C/CC/C(C)=C/COP(=O)([O-])OP(=O)([O-])[O-]

The same reaction in each source database:
- VMH HMR_1532: Diphosphate + trans,trans,cis-Geranylgeranyl diphosphate => Farnesyl diphosphate + Dimethylallyl diphosphate
